Organism: Homo sapiens
Source: UniProt tissue, tissue

Members (5):
- BNC2, CRNN, FAM167A, TFAP2E, ZNF750

Category: Primary keratinocytes